Turpentine
Mus musculus, Comparative Toxicogenomics Database, MeSH D014425

Turpentine results in decreased expression of mRNA:
- Abcb11, Abcc2, Abcc3, Slc10a1, Slco1a1 (PMID 15313196)
- Acadm, Esrra, Ppargc1a (PMID 16061943)
- Apom (PMID 18054359)
- Slc40a1 (PMID 23353815)

Turpentine results in increased expression of mRNA:
- Pcsk9 (PMID 18638454)
- Plscr1 (PMID 17590392)
- SERPINA1 (PMID 14555839)
- Slc39a14 (PMID 23353815)

Turpentine results in increased expression of protein:
- Il6 (PMID 23353815)
- Plscr1 (PMID 17590392)

Turpentine results in increased activity of protein:
- Pla2g7 (PMID 10409262)

Interactions in context:
- Turpentine results in increased expression of and affects the localization of SLC39A14 protein (PMID 15863613)
